Ortholog: serologically defined colon cancer antigen 8
KEGG ortholog K16488
Symbol: SDCCAG8

## Diseases
* Bardet-Biedl syndrome (H00418)
* Nephronophthisis (H00537)
* Senior-Loken syndrome (H00538)

## Functional classification
* KEGG Orthology (KO) > Brite Hierarchies > Protein families: genetic information processing > Chromosome and associated proteins
* KEGG Orthology (KO) > Brite Hierarchies > Protein families: signaling and cellular processes > Cilium and associated proteins
* Chromosome and associated proteins > Eukaryotic type > Centrosome formation proteins > Centriole proteins
* Cilium and associated proteins > Primary cilia and associated proteins > Other primary cilia associated proteins

## Genes in model organisms
* Homo sapiens (human): SDCCAG8
* Mus musculus (house mouse): Sdccag8
* Drosophila melanogaster (fruit fly): CG45105
* Rattus norvegicus (rat): Sdccag8
* Danio rerio (zebrafish): sdccag8

## References
* Patil H et al. Selective loss of RPGRIP1-dependent ciliary targeting of NPHP4, RPGR and SDCCAG8 underlies the degeneration of photoreceptor neurons. Cell Death Dis 3:e355 (2012) doi:10.1038/cddis.2012.96
* Otto EA et al. Candidate exome capture identifies mutation of SDCCAG8 as the cause of a retinal-renal ciliopathy. Nat Genet 42:840-50 (2010) doi:10.1038/ng.662
